multiple organisms: enzymatic reactions outside pathways, no EC number (part 4 of 5)

Source: MetaCyc

Reactions (part 4 of 5):
- a Chi-site containing double stranded DNA with a blunt end + ATP + H2O + a RecA DNA recombination and repair protein => a double stranded DNA with a RecA protein loaded 3' overhang + ADP + phosphate + H+ (RXN-19004)
   enzyme: exodeoxyribonuclease V [Escherichia coli], encoded by recD (b2819) + recC (b2822) + recB (b2820)
- S-adenosyl-L-methionine + 2-sulfanyl-N6-dimethylallyladenosine37 in tRNA => 2-methylsulfanyl-N6-dimethylallyladenosine37 in tRNA + S-adenosyl-L-homocysteine + H+ (EC 2.1.1; RXN-14481)
   enzyme: tRNA-2-methylthio-N(6)-dimethylallyladenosine synthase [Escherichia coli], encoded by miaB (b0661); located in cytosol
- iron(III)-[(2,3-dihydroxybenzoylserine)2] complex + H2O + H+ => iron(III)-[N-(2,3-dihydroxybenzoyl)-L-serine] complex + N-(2,3-dihydroxybenzoyl)-L-serine (RXN-20024)
   enzyme: Iron(III) enterobactin esterase [Escherichia coli], encoded by fes (b0585); located in cytosol
   enzyme: Iron(III) enterobactin esterase [Pseudomonas aeruginosa], encoded by pfeE (PA2689); located in periplasm (sensu Gram-negative Bacteria)
- 4α-hydroxymethyl,4β,14α-dimethyl-9β,19-cyclo-5α-ergost-24(24^1)-en-3β-ol + 2 ferrocytochrome b5 + oxygen + 2 H+ => 4α-formyl,4β,14α-dimethyl-9β,19-cyclo-5α-ergost-24(24^1)-en-3β-ol + 2 ferricytochrome b5 + 2 H2O (EC 1.14.13; RXN-11925)
   enzyme: Methylsterol monooxygenase 1-3 [Arabidopsis thaliana], encoded by SMO1-3 (At4g22755)
   enzyme: Methylsterol monooxygenase 1-2 [Arabidopsis thaliana], encoded by SMO1-2 (At4g22756)
   enzyme: Methylsterol monooxygenase 1-1 [Arabidopsis thaliana], encoded by SMO1-1 (At4g12110)
- 4',4'-dihydroxyadonixanthin => (3S,3'S)-astaxanthin + H2O (RXN-18969)
   enzyme: enzyme [Nostoc punctiforme], encoded by crtW148 (B2IZ40)
   enzyme: Zeaxanthin 4-ketolase [Chlamydomonas reinhardtii], encoded by BKT (CHLREDRAFT_185186)
- 9'-cis-neurosporene + a reduced unknown electron carrier + oxygen => 7',9'-cis-lycopene + an oxidized unknown electron carrier + 2 H2O (RXN-11401)
   enzyme: 9'-cis-neurosporene desaturase [Arabidopsis thaliana], encoded by ZDS (At3g04870)
- 24-methylenecholesterol <=> 24-methyldesmosterol (RXN-4222)
   enzyme: 24-methylenecholesterol isomerase [Arabidopsis thaliana], encoded by DWF1 (At3g19820); located in endoplasmic reticulum
- an [L-cysteine desulfurase]-S-sulfanyl-L-cysteine + a [ThiI sulfur-carrier protein]-L-cysteine <=> an [L-cysteine desulfurase]-L-cysteine + a [ThiI sulfur-carrier protein]-S-sulfanyl-L-cysteine (RXN-14382)
   enzyme: cysteine :[Thil sulfur-protein cysteine] sulfurtransferase [Escherichia coli], encoded by iscS (b2530); located in cytosol
- ATP + cob(I)alamin + H2O => adenosylcobalamin + diphosphate + phosphate (RXN-19333)
   enzyme: Corrinoid adenosyltransferase EutT [Salmonella enterica], encoded by eutT (STM2467)
- streptothricin F + acetyl-CoA <=> H+ + Nβ-acetylstreptothricin F + coenzyme A (RXN-11752)
   enzyme: streptothricin acetyltransferase [Streptomyces lavendulae], encoded by sta (P08457)
- 2 Fe2+ + oxygen + 4 H2O => 2 [FeO(OH)] monomer + 4 H+ + hydrogen peroxide (RXN-15292)
   enzyme: Bacterial non-heme ferritin [Escherichia coli], encoded by ftnA (b1905); located in cytosol
- (13E)-labda-7,13-dien-15-yl diphosphate + H2O => (13E)-labda-7,13-dien-15-ol + diphosphate (RXN-14243)
   enzyme: enzyme [Selaginella moellendorffii], encoded by CPSKSL1 (D8SAZ5)
- S-adenosyl-L-methionine + an N-terminal-PPK-[protein] => S-adenosyl-L-homocysteine + an N terminal N-methyl-PPK-[protein] + H+ (RXN-13227)
   enzyme: N-terminal Xaa-Pro-Lys N-methyltransferase 1 [Homo sapiens], encoded by NTMT1 (AD-003)
- dUDP + H2O <=> dUMP + phosphate + H+ (RXN-14220)
   enzyme: Putative 8-oxo-dGTP diphosphatase YtkD [Bacillus subtilis], encoded by ytkD (BSU30630)
- 14-demethyllanosterol + 2 ferrocytochrome b5 + oxygen + 2 H+ => 4α-hydroxymethyl-4β-methyl-5α-cholesta-8,24-dien-3β-ol + 2 ferricytochrome b5 + H2O (EC 1.14.13.72; RXN66-310)
   enzyme: 4,4-dimethylzymosterol 4-hydroxylase [Homo sapiens], encoded by MSMO1 (Q15800); located in endoplasmic reticulum membrane, plasma membrane (sensu Animalia)
   enzyme: 4,4-dimethylzymosterol 4-hydroxylase [Saccharomyces cerevisiae], encoded by ERG25 (YGR060W)
- S-adenosyl-L-methionine + an ornithine lipid => an N-methylornithine lipid + S-adenosyl-L-homocysteine + H+ (RXN-18674)
   enzyme: Ornithine lipid N-methyltransferase [Singulisphaera acidiphila], encoded by olsG (Sinac_1600)
- 4α-methyl-5α-cholesta-8-en-3-ol + oxygen + 2 ferrocytochrome b5 + 2 H+ => 4α-hydroxymethyl-5α-cholesta-8-en-3β-ol + H2O + 2 ferricytochrome b5 (EC 1.14.13.72; RXN66-20)
   enzyme: 4α-methyl-cholesta-8-enol 4-hydroxylase [Homo sapiens], encoded by MSMO1 (Q15800); located in endoplasmic reticulum membrane, plasma membrane (sensu Animalia)
- 2',2'-dihydroxy-2-oxospirilloxanthin => 2,2'-dioxospirilloxanthin + H2O (RXN-15631)
   enzyme: Spheroidene monooxygenase [Rhodobacter capsulatus], encoded by crtA (RCAP_rcc00678)
   enzyme: Spheroidene monooxygenase [Rubrivivax gelatinosus], encoded by crtA (Q83YH3)
- ginsenoside Rc + H2O => ginsenoside C-Mc1 + D-glucopyranose (RXN-14610)
   enzyme: ginsenoside Rc 3-O-glucosidase [Terrabacter ginsenosidimutans], encoded by bgpA (D2KAT1); inhibited by Hg2+
- ginsenoside R1 + H2O <=> ginsenoside Rg1 + D-xylopyranose (RXN-14581)
   enzyme: ginsenoside R1 6-O-xylosidase, gene not recorded (protein ginsenosidase type IV); activated by Mg2+; inhibited by Fe2+, Cu2+
- acetyl-CoA + a [protein]-L-cysteine <=> a [protein] S-acetyl-L-cysteine + coenzyme A (RXN-20154)
   enzyme: enzyme [Arabidopsis thaliana], encoded by AACT1, AACT2
   enzyme: Beta-ketothiolase BktB [Cupriavidus necator], encoded by bktB (H16_A1445)
   enzyme: Acetyl-CoA acetyltransferase [Methanothermococcus thermolithotrophicus], encoded by mvaE (A0A384E138)
   enzyme: enzyme [Pseudomonas simiae], encoded by PS417_10515 (A0A1N7U0F8)
   enzyme: Acetyl-CoA acetyltransferase [Clostridium acetobutylicum], encoded by thl (CA_C2873); located in cytosol
   enzyme: Acetyl-CoA acetyltransferase [Saccharomyces cerevisiae], encoded by ERG10 (YPL028W); located in cytoplasm
   enzyme: Acetyl-CoA acetyltransferase [Cupriavidus necator], encoded by phbA (H16_A1438)
   enzyme: Acetyl-CoA acetyltransferase, cytosolic [Homo sapiens], encoded by ACAT2 (Q9BWD1)
   enzyme: Acetyl-CoA acetyltransferase, mitochondrial [Homo sapiens], encoded by ACAT1 (P24752)
   enzyme: enzyme [Clostridium kluyveri], encoded by thlA1 (A5N3I5)
   enzyme: enzyme [Cereibacter sphaeroides], encoded by phaA (Q3IZW1)
   enzyme: enzyme [Metallosphaera sedula], encoded by Msed_0656 (A4YEH9)
   enzyme: enzyme [Enterococcus faecalis], encoded by mvaE (Q9FD70)
   enzyme: enzyme [Methylibium petroleiphilum PM1], encoded by Mpe_A3367 (A2SL81)
   enzyme: Acetyl-CoA acetyltransferase [Escherichia coli], encoded by atoB (b2224); located in cytosol
- 30-oxolanosterol + 2 reduced ferredoxin [iron-sulfur] cluster + oxygen + H+ => 4,4-dimethyl-5-α-cholesta-8,14,24-trien-3-β-ol + 2 oxidized ferredoxin [iron-sulfur] cluster + H2O + formate (RXN-20129)
   enzyme: enzyme [Methylococcus capsulatus], encoded by cyp51 (Q603T8)
- a 3β-hydroxy-4β-hydroxymethyl-4α-methylsteroid + NADH + oxygen + H+ => a 3β-hydroxy-4β-formylmethyl-4α-methylsteroid + NAD+ + 2 H2O (RXN-20107)
   enzyme: 4beta-methylsterol monooxygenase [Methylococcus capsulatus], encoded by sdmA (MCA1016)
- a [histone H3] N6-methyl-L-lysine-36 + 2-oxoglutarate + oxygen => a [histone H3]-L-lysine-36 + formaldehyde + succinate + CO2 (RXN-20637)
   enzyme: Lysine-specific demethylase 2B [Homo sapiens], encoded by KDM2B (Q8NHM5); located in nucleolus, nucleus
   enzyme: Lysine-specific demethylase 2A [Homo sapiens], encoded by KDM2A (Q9Y2K7); located in nuclear lumen, nucleus
- N,N-dihydroxyhomomethionine + H+ <=> (E)-4-(methylsulfanyl)butanal oxime + H2O + CO2 (RXN-13016)
   enzyme: Dihomomethionine N-hydroxylase [Arabidopsis thaliana], encoded by CYP79F1 (At1g16410)
   enzyme: Hexahomomethionine N-hydroxylase [Arabidopsis thaliana], encoded by CYP79F2 (At1g16400)
- 1,1-ethanediol => acetaldehyde + H2O (RXN-19035)
   enzyme: Cytochrome P450 2E1 [Homo sapiens], encoded by CYP2E1 (P05181); located in endoplasmic reticulum membrane
- H+ + isoguanine + H2O => xanthine + ammonium (RXN0-6708)
   enzyme: isoguanine deaminase [Escherichia coli], encoded by codA (b0337); located in cytosol
- cycloartanol + oxygen + 2 ferrocytochrome b5 + 2 H+ => (3β,9β)-4α-demethyl-4α-methylhydroxy-9,19-cyclolanost-3-ol + H2O + 2 ferricytochrome b5 (RXN-21159)
   enzyme: enzyme [Nicotiana benthamiana], encoded by SMO3
   enzyme: enzyme [Solanum lycopersicum], encoded by SMO3 (K4AZ72)
- NADP+ => 2'-phospho-cyclic ADP-ribose + nicotinamide (RXN-13971)
   enzyme: ADP-ribosyl cyclase/cyclic ADP-ribose hydrolase 1 [Homo sapiens], encoded by CD38 (P28907)
- 4',4'-dihydroxyechinenone => canthaxanthin + H2O (RXN-18966)
   enzyme: enzyme [Nostoc punctiforme], encoded by crtW38, crtW148 (B2IZ40)
   enzyme: Zeaxanthin 4-ketolase [Chlamydomonas reinhardtii], encoded by BKT (CHLREDRAFT_185186)
   enzyme: enzyme [Xanthophyllomyces dendrorhous], encoded by crtS (Q3HR17)
   enzyme: Beta-carotene ketolase [Haematococcus pluvialis], encoded by bkt2 (Q39982)
   enzyme: enzyme [Haematococcus pluvialis], encoded by bkt1 (O23973)
- pheophorbide a + H2O + H+ <=> C-132-carboxypyropheophorbide a + methanol (RXN-13938)
   enzyme: Pheophorbidase [Raphanus sativus], encoded by PPD (Q2V0W1)
- an [arsenate reductase]-L-cysteine + arsenate + H+ => thiarsahydroxy-[arsenate reductase] + H2O (RXN-21024)
   enzyme: enzyme [Chlamydomonas reinhardtii], encoded by Cre07.g352550.t1.1, Cre01.g024850.t1.2 (A8HQ36)
   enzyme: Glutathione S-transferase omega-1 [Homo sapiens], encoded by GSTO1 (P78417)
   enzyme: Arsenical-resistance protein 2 [Saccharomyces cerevisiae], encoded by ACR2 (YPR200C)
- S-sulfanylglutathione + glutathione <=> hydrogen sulfide + glutathione disulfide (EC 1.8.4; RXN-15348)
   enzyme: Thiosulfate:glutathione sulfurtransferase [Saccharomyces cerevisiae], encoded by RDL1 (YOR285W); located in mitochondrion
   enzyme: Thiosulfate:glutathione sulfurtransferase [Homo sapiens], encoded by TSTD1 (Q8NFU3); located in extracellular space, mitochondrial inner membrane, mitochondrion, mitochondrial lumen
- heme b + hydrogen peroxide => heme d (RXN-8073)
   enzyme: heme d synthase [Escherichia coli], encoded by katE (b1732); located in cytosol
- dGTP + H2O => dGDP + phosphate + H+ (RXN-14217)
   enzyme: Putative 8-oxo-dGTP diphosphatase YtkD [Bacillus subtilis], encoded by ytkD (BSU30630)
- 7 H+ + 8 malonyl-CoA => octoketide 4b + 8 coenzyme A + 8 CO2 + H2O (RXN-10735)
   enzyme: octaketide synthase [Hypericum perforatum], encoded by OKS (B4YPU5)
   enzyme: octaketide 4b synthase [Aloe arborescens], encoded by OKS (Q3L7F5)
   enzyme: octoketide 4b synthase [Aloe arborescens], encoded by PKS4 (C4NF90)
- tobramycin + (O-carbamoyl)adenylate <=> nebramycin 5' + AMP + H+ (RXN-13168)
   enzyme: tobramycin 6''-carbamoyltransferase [Streptoalloteichus tenebrarius], encoded by tobZ (Q70IY1)
- dihydroxydeoxyflexixanthin => deoxyflexixanthin + H2O (RXN-19182)
   enzyme: enzyme [Algoriphagus sp. KK10202C], encoded by crtW (Q15I90)
- 2-(hydroxylamino)benzoyloctanoate => 2-n-heptyl-4-hydroxyquinoline-N-oxide + H2O (RXN-17714)
   enzyme: 2-heptyl-4(1H)-quinolone synthase subunit PqsB [Pseudomonas aeruginosa], encoded by pqsB (PA0997)
   enzyme: 2-heptyl-4(1H)-quinolone synthase subunit PqsC [Pseudomonas aeruginosa], encoded by pqsC (PA0998)
- 2 maltose <=> D-glucopyranose + maltotriose (RXN0-7347)
   enzyme: amylomaltase [Escherichia coli], encoded by malQ (b3416); inhibited by acarbose, D-glucopyranose; located in cytosol
- 30-hydroxylanosterol + a reduced [NADPH-hemoprotein reductase] + oxygen => 30-oxolanosterol + an oxidized [NADPH-hemoprotein reductase] + 2 H2O (EC 1.14.13.70; RXN66-304)
   enzyme: 14-hydroxylanosterol 14-dehydrogenase [Saccharomyces cerevisiae], encoded by ERG11 (YHR007C); located in plasma membrane (sensu Fungi)
   enzyme: 14-hydroxylanosterol 14-dehydrogenase [Homo sapiens], encoded by CYP51A1 (Q16850); located in endoplasmic reticulum
- 2,2-dihydroxyspirilloxanthin => 2-oxospirilloxanthin + H2O (RXN-15628)
   enzyme: Spheroidene monooxygenase [Rhodobacter capsulatus], encoded by crtA (RCAP_rcc00678)
   enzyme: Spheroidene monooxygenase [Rubrivivax gelatinosus], encoded by crtA (Q83YH3)
- 4α-hydroxymethyl-4β-methyl-5α-cholesta-8-en-3β-ol + oxygen + 2 ferrocytochrome b5 + 2 H+ => 4α-formyl-4β-methyl-5α-cholesta-8-en-3β-ol + 2 H2O + 2 ferricytochrome b5 (EC 1.14.13.72; RXN66-16)
   enzyme: 4α-hydroxymethyl-4β-methyl-5α-cholesta-8-en-3β-ol 4-dehydrogenase [Homo sapiens], encoded by MSMO1 (Q15800); located in endoplasmic reticulum membrane, plasma membrane (sensu Animalia)
- a [1-Cys-peroxiredoxin]-S-hydroxy-L-cysteine + a [glutathione-S-transferase]-(glutathion-S-yl)-L-cysteine + a reduced unknown electron carrier => a [1-Cys-peroxiredoxin]-(glutathion-S-yl)-L-cysteine + a [glutathione-S-transferase]-L-cysteine + H2O + an oxidized unknown electron carrier (RXN-20695)
   enzyme: Peroxiredoxin-6 [Homo sapiens], encoded by PRDX6 (P30041); located in cytoplasm, cytosol, lysosome, nucleus
- L-cysteate <=> sulfite + 2-aminoprop-2-enoate + H+ (RXN-15583)
   enzyme: L-cysteate sulfo-lyase [Ruegeria pomeroyi], encoded by cuyA (SPOA0158)
   enzyme: L-cysteate sulfo-lyase [Roseovarius nubinhibens], encoded by cuyA (ISM_09626)
- carbamoyl phosphate + ATP + H2O => diphosphate + (O-carbamoyl)adenylate + phosphate (RXN-14552)
   enzyme: ATP carbamoyltransferase [Streptoalloteichus tenebrarius], encoded by tobZ (Q70IY1)
- L-djenkolate => S-(sulfanylmethyl)-L-cysteine + 2-aminoprop-2-enoate (RXN-19582)
   enzyme: Cystathionine beta-lyase, chloroplastic [Arabidopsis thaliana], encoded by CBL1 (At3g57050)
- a [histone H3]-N6-methyl-L-lysine-4 + 2-oxoglutarate + oxygen => a [histone H3]-L-lysine-4 + formaldehyde + succinate + CO2 (RXN-20634)
   enzyme: Lysine-specific demethylase 5C [Homo sapiens], encoded by KDM5C (P41229); located in cytosol, nuclear lumen, nucleus
   enzyme: Lysine-specific demethylase 5D [Homo sapiens], encoded by KDM5D (Q9BY66); located in nucleus, nucleolus
   enzyme: Lysine-specific demethylase 5B [Homo sapiens], encoded by KDM5B (Q9UGL1); located in cytosol, nucleus
   enzyme: Lysine-specific demethylase 5A [Homo sapiens], encoded by KDM5A (P29375); located in nucleolus, nucleus
- S-adenosyl-L-methionine + a [histone H3] N6,N6-dimethyl-L-lysine-27 => S-adenosyl-L-homocysteine + a [histone H3] N6,N6,N6-trimethyl-L-lysine-27 + H+ (RXN-20612)
   enzyme: Histone-lysine N-methyltransferase EZH2 [Homo sapiens], encoded by KMT6A (Q15910); located in nucleus, cytoplasm, nuclear lumen
   enzyme: Histone-lysine N-methyltransferase EZH1 [Homo sapiens], encoded by KMT6B (Q92800); located in nuclear lumen, nucleus
- 1-amino-2-phosphorylethylphosphonate => 1-aminoethenylphosphonate + phosphate (RXN-21172)
   enzyme: enzyme [Streptomyces luridus], encoded by dhpH (D7PC20)
- [protein]-Nω-methyl-L-arginine + oxygen + 2-oxoglutarate => a [protein]-L-arginine + succinate + CO2 + formaldehyde (RXN-20592)
   enzyme: Lysine-specific demethylase 3A [Homo sapiens], encoded by KDM3A (Q9Y4C1); located in cytoplasm, nuclear lumen, nucleus
   enzyme: Lysine-specific demethylase 4A [Homo sapiens], encoded by KDM4A (O75164); located in cytosol, cytoplasm, nucleus, nucleolus
   enzyme: Lysine-specific demethylase 5C [Homo sapiens], encoded by KDM5C (P41229); located in cytosol, nuclear lumen, nucleus
   enzyme: Lysine-specific demethylase 6B [Homo sapiens], encoded by KDM6B (O15054); located in nucleus
- 24-ethylidenelophenol + 2 ferrocytochrome b5 + oxygen + 2 H+ => 4α-hydroxymethyl-stigmasta-7,24(24^1)-dien-3β-ol + 2 ferricytochrome b5 + H2O (EC 1.14.13; RXN-11935)
   enzyme: Methylsterol monooxygenase 2-1 [Arabidopsis thaliana], encoded by SMO2-1 (At2g29390)
   enzyme: Methylsterol monooxygenase 2-2 [Arabidopsis thaliana], encoded by SMO2-2 (At1g07420)
- 4,4-dihydroxyzeaxanthin => adonixanthin + H2O (RXN-18963)
   enzyme: enzyme [Nostoc punctiforme], encoded by crtW148 (B2IZ40)
   enzyme: Zeaxanthin 4-ketolase [Chlamydomonas reinhardtii], encoded by BKT (CHLREDRAFT_185186)
- a [protein]-N6-[1,1-(5-adenosylyl-α-D-ribose-1,2-di-O-yl)ethyl]-L-lysine + H2O => a [protein]-L-lysine + 2''-O-acetyl-ADP-ribose (RXN-19920)
   enzyme: NAD-dependent protein deacylase [Escherichia coli], encoded by cobB (b1120); located in cytosol
- S-adenosyl-L-methionine + a 2-[(3S)-3-carboxy-3-(dimethylammonio)propyl]-L-histidine-[translation elongation factor 2] => a diphthine-[translation elongation factor 2] + S-adenosyl-L-homocysteine + H+ (EC 2.1.1.98; RXN-11373)
   enzyme: diphthamide synthase [Pyrococcus horikoshii], encoded by dph5 (PH0725)
- NAD+ + a [DNA ligase]-L-lysine => a [DNA ligase]-N6-(5'-adenylyl)-L-lysine + β-nicotinamide D-ribonucleotide + 2 H+ (RXN-17920)
   enzyme: DNA ligase [Escherichia coli], encoded by ligA (b2411); located in cytosol
   enzyme: DNA ligase B [Escherichia coli], encoded by ligB (b3647); located in cytosol
- XMP + ammonia + ATP => GMP + AMP + diphosphate + H+ (EC 6.3.4.1; GMP-SYN-NH3-RXN)
   enzyme: xanthosine-5'-phosphate:ammonia ligase (AMP-forming) [Escherichia coli], encoded by guaA (b2507); inhibited by diphosphate (competitive), 6-diazo-5-oxo-L-norleucine (irreversible), psicofuranine, decoyinine, adenosine; located in cytosol
- 24-methyldesmosterol + NADPH + H+ => campesterol + NADP+ (EC 1.3; RXN-708)
   enzyme: Delta(24)-sterol reductase [Arabidopsis thaliana], encoded by DWF1 (At3g19820); located in endoplasmic reticulum
- 30-hydroxyobtusifoliol + oxygen + a reduced [NADPH-hemoprotein reductase] => 30-oxoobtusifoliol + 2 H2O + an oxidized [NADPH-hemoprotein reductase] (RXN-19832)
   enzyme: obtusifoliol 14α-demethylase [Solanum lycopersicum], encoded by CYP51 (K4AT09)
   enzyme: obtusifoliol 14α-demethylase, gene not recorded (protein sterol C-14 demethylase)
   enzyme: enzyme [Nicotiana benthamiana], encoded by CYP51
- arachidate + hydrogen peroxide + H+ => 1-nonadecene + CO2 + 2 H2O (RXN-13242)
   enzyme: arachidate decarboxylase [Jeotgalicoccus sp. ATCC 8456], encoded by oleT (E9NSU2)
- dATP + H2O => dADP + phosphate + H+ (RXN-14214)
   enzyme: Putative 8-oxo-dGTP diphosphatase YtkD [Bacillus subtilis], encoded by ytkD (BSU30630)
- dibenzothiophene-5,5-dioxide + FMN-N5-peroxide => 2'-hydroxybiphenyl-2-sulfinate + FMN-N5-oxide (EC 1.14.14.-; RXN-623)
   enzyme: Dibenzothiophene-sulfone monooxygenase [Rhodococcus sp. IGTS8], encoded by dszA (P54995)
- 1,N6-ethenoadenine in DNA + 2-oxoglutarate + oxygen + H2O => an adenine in DNA + glyoxal + succinate + CO2 (RXN0-7275)
   enzyme: 1,N6-ethenoadenine repair [Escherichia coli], encoded by alkB (b2212); located in cytosol
- prostaglandin G2 + a reduced unknown electron carrier => prostaglandin-H2 + an oxidized unknown electron carrier + H2O (RXN-16677)
   enzyme: Prostaglandin G/H synthase 2 [Homo sapiens], encoded by PTGS2 (P35354); located in membrane, cytoplasm
   enzyme: Prostaglandin G/H synthase 1 [Homo sapiens], encoded by PTGS1 (P23219); located in membrane
- gypenoside XVII + H2O => gypenoside LXXV + D-glucopyranose (EC 2.3.1.-; RXN-11134)
   enzyme: ginsenoside XVII 3-O-glucosidase [Terrabacter ginsenosidimutans], encoded by bgpA (D2KAT1); inhibited by Hg2+
- thymine + FMN-N5-peroxide => (Z)-2-methylureidoacrylate + FMN-N5-oxide (RXN-20708)
   enzyme: Pyrimidine monooxygenase RutA [Escherichia coli], encoded by rutA (b1012)
- 2,2-dihydroxyspheroidene => spheroiden-2-one + H2O (RXN-15625)
   enzyme: Spheroidene monooxygenase [Rhodobacter capsulatus], encoded by crtA (RCAP_rcc00678)
- 4,4-dimethyl-5α-cholesta-8-en-3β-ol + oxygen + NADH + H+ => 4β-hydroxymethyl-4α-methyl-5α-cholesta-8-en-3β-ol + H2O + NAD+ (RXN-20120)
   enzyme: 4beta-methylsterol monooxygenase [Methylococcus capsulatus], encoded by sdmA (MCA1016)
- 3-chloro-4-(3-chloro-2-nitrosophenyl)-1H-pyrrole + oxygen + NAD(P)H + H+ => pyrrolnitrin + H2O + NAD(P)+ (RXN-15034)
   enzyme: enzyme [Pseudomonas protegens], encoded by prnD (Q4KAM4)
- dihydrogeranylgeranyl bacteriopheophytin + NADPH + H+ => tetrahydrogeranylgeranyl bacteriopheophytin + NADP+ (RXN-8795)
   enzyme: dihydrogeranylgeranyl-bacteriopheophytin reductase [Rhodospirillum rubrum], encoded by bchP (Rru_A0629)
   enzyme: dihydrogeranylgeranyl-bacteriopheophytin reductase [Rhodobacter capsulatus], encoded by bchP (RCAP_rcc00673)
- 4,4-dimethyl-5α-cholest-7-en-3β-ol + oxygen + NADH + H+ => 4β-hydroxymethyl-4α-methyl-5α-cholest-7-en-3β-ol + H2O + NAD+ (RXN-20096)
   enzyme: 4beta-methylsterol monooxygenase [Methylococcus capsulatus], encoded by sdmA (MCA1016)
- a [histone H3] N6,N6-dimethyl-L-lysine-36 + 2-oxoglutarate + oxygen => a [histone H3] N6-methyl-L-lysine-36 + formaldehyde + succinate + CO2 (RXN-20631)
   enzyme: Lysine-specific demethylase 4A [Homo sapiens], encoded by KDM4A (O75164); located in cytosol, cytoplasm, nucleus, nucleolus
   enzyme: Lysine-specific demethylase 4B [Homo sapiens], encoded by KDM4B (O94953); located in nucleus
   enzyme: Lysine-specific demethylase 4C [Homo sapiens], encoded by KDM4C (Q9H3R0); located in nucleus, nuclear lumen
   enzyme: Lysine-specific demethylase 2B [Homo sapiens], encoded by KDM2B (Q8NHM5); located in nucleolus, nucleus
   enzyme: Lysine-specific demethylase 2A [Homo sapiens], encoded by KDM2A (Q9Y2K7); located in nuclear lumen, nucleus
- S-(4-oxo-2-methylpentan-2-yl)-L-cysteine => 2-aminoprop-2-enoate + 4-methyl-4-sulfanylpentan-2-one (RXN-19557)
   enzyme: Putative cystathionine beta-lyase [Saccharomyces cerevisiae], encoded by IRC7 (YFR055W); located in cytoplasm
   enzyme: Cystathionine beta-lyase [Saccharomyces cerevisiae], encoded by STR3 (YGL184C); located in peroxisomal membrane
- 4α-hydroxymethyl-14α-methyl-cholesta-8-enol + oxygen + a reduced [NADPH-hemoprotein reductase] => 4α-formyl-14α-methyl-cholesta-8-enol + 2 H2O + an oxidized [NADPH-hemoprotein reductase] (RXN-21169)
   enzyme: enzyme [Nicotiana benthamiana], encoded by CYP51
   enzyme: enzyme [Solanum lycopersicum], encoded by CYP51 (K4AT09)
- cinnamate + ammonium => (3R)-β-phenylalanine (RXN-18527)
   enzyme: enzyme [Taxus wallichiana], encoded by pam
- (+)-dehydrodiconiferyl acid + an electron-transfer quinone => (+)-dehydrodiconiferyl acid aldehyde + an electron-transfer quinol (RXN-17550)
   enzyme: (+)-dehydrodiconiferyl acid dehydrogenase [Sphingobium sp. SYK-6], encoded by phcC (G2INY4); cofactors: FAD
- 4,4'-diapolycopen-4-al-4'-oate + H2O + an oxidized unknown electron carrier => 4,4'-diapolycopenedioate + a reduced unknown electron carrier + H+ (RXN-18995)
   enzyme: 4,4'-diapolycopene aldehyde oxidase [Methylomonas sp. 16a], encoded by ald (Q4VKV0)
- 4α-formyl-ergosta-7,24(24^1)-dien-3β-ol + oxygen + 2 ferrocytochrome b5 + H+ => 4α-carboxy-ergosta-7,24(24^1)-dien-3β-ol + 2 ferricytochrome b5 + H2O (EC 1.14.13; RXN-11932)
   enzyme: Methylsterol monooxygenase 2-1 [Arabidopsis thaliana], encoded by SMO2-1 (At2g29390)
   enzyme: Methylsterol monooxygenase 2-2 [Arabidopsis thaliana], encoded by SMO2-2 (At1g07420)
- D-alanine + ATP + H+ => (D-alanyl)adenylate + diphosphate (RXN-18011)
   enzyme: D-alanine--D-alanyl carrier protein ligase [Streptococcus pneumoniae], encoded by dltA (spr1982)
   enzyme: D-alanine--D-alanyl carrier protein ligase [Staphylococcus aureus], encoded by dltA (SAOUHSC_00869)
   enzyme: D-alanine--D-alanyl carrier protein ligase [Bacillus subtilis], encoded by dltA (BSU38500); located in cytosol
   enzyme: enzyme [Bacillus subtilis], encoded by dltA (E0TWR6)
   enzyme: enzyme [Streptomyces sp. XZQH13], encoded by astC (A0A023J9T3)
- UDP-α-D-galactose + an XLXG xylogulcan <=> an XLLG xylogulcan + UDP + H+ (RXN-12417)
   enzyme: xyloglucan galactosyltransferase [Arabidopsis thaliana], encoded by KAM1 (At2g20370); located in Golgi apparatus
- zeaxanthin + oxygen + a reduced unknown electron carrier => 4-hydroxyzeaxanthin + H2O + an oxidized unknown electron carrier (RXN-18960)
   enzyme: enzyme [Nostoc punctiforme], encoded by crtW148 (B2IZ40)
   enzyme: Zeaxanthin 4-ketolase [Chlamydomonas reinhardtii], encoded by BKT (CHLREDRAFT_185186)
- S-adenosyl-L-methionine + an N terminal N-methyl-(A/S)PK-[protein] => S-adenosyl-L-homocysteine + an N terminal N,N-dimethyl-(A/S)PK-[protein] + H+ (RXN-12890)
   enzyme: protein N-terminal methyltransferase [Homo sapiens], encoded by NTMT1 (AD-003)
- a [DNA ligase]-N6-(5'-adenylyl)-L-lysine + a [DNA]-nucleotide-3'-phosphate + 2 H+ => a [DNA]-3'-(5'-diphosphoadenosine) + a [DNA ligase]-L-lysine (RXN-17937)
   enzyme: enzyme [Methanothermobacter thermautotrophicus], encoded by MthRnl (O27289)
- an N-terminal L-cysteinyl-[YedK-protein] + a single stranded DNA with ring-opened apurinic/apyrimidinic site => a single stranded DNA-YedK thiazolidine linkage + H2O (RXN-21016)
   enzyme: genome maintenance protein [Escherichia coli], encoded by yedK (b1931)
- S-adenosyl-L-methionine + a 2-[(3S)-3-amino-3-carboxypropyl]-L-histidine-[translation elongation factor 2] => a 2-[(3S)-3-carboxy-3-(methylammonio)propyl]-L-histidine-[translation elongation factor 2] + H+ + S-adenosyl-L-homocysteine (EC 2.1.1.98; RXN-11370)
   enzyme: Diphthine synthase [Pyrococcus horikoshii], encoded by dph5 (PH0725)
- tirandamycin F + an oxidized unknown electron carrier <=> tirandamycin D + a reduced unknown electron carrier (RXN-16895)
   enzyme: tirandamycin F 10-dehydrogenase, gene not recorded (protein tirandamycin 10-dehydrogenase); cofactors: FAD
   enzyme: enzyme [Streptomyces sp. SCSIO 1666], encoded by trdL
- H+ + 2-iminoacetate + H2O => glyoxylate + ammonium (RXN-13329)
   enzyme: 2-iminoacetate deaminase [Bacillus subtilis], encoded by thiO (BSU11670); cofactors: FAD; located in cytosol
- ATP + UTP + ammonia => ADP + phosphate + CTP + H+ (RXN-14325)
   enzyme: CTP synthase [Escherichia coli], encoded by pyrG (b2780); located in cytosol
   enzyme: CTP synthase [Bacillus subtilis], encoded by pyrG (BSU37150)
   enzyme: CTP synthase 2 [Homo sapiens], encoded by CTPS2 (Q9NRF8)
   enzyme: CTP synthase 1 [Homo sapiens], encoded by CTPS1 (P17812)
- deethylatrazine + H2O <=> H+ + 2-hydroxy-4-isopropylamino-6-amino-s-triazine + chloride (R463-RXN)
   enzyme: deethylatrazine hydrolase [Gordonia rubripertincta], encoded by trzA (Q52725); inhibited by atrazine (competitive), simazine (competitive)
- 4 2-aminophenol + 2 oxygen => 4 1,2-benzoquinone monoimine + 4 H2O (RXN-13159)
   enzyme: Grixazone synthase [Streptomyces griseus], encoded by griF (SGR_4246)
- 4α-formyl-5α-cholesta-8,24-dien-3β-ol + 2 ferrocytochrome b5 + oxygen + H+ => 4α-carboxy-5α-cholesta-8,24-dien-3β-ol + 2 ferricytochrome b5 + H2O (EC 1.14.13.72; RXN66-317)
   enzyme: 4α-formyl-5α-cholesta-8,24-dien-3β-ol 4-hydroxylase [Homo sapiens], encoded by MSMO1 (Q15800); located in endoplasmic reticulum membrane, plasma membrane (sensu Animalia)
   enzyme: 4α-formyl-5α-cholesta-8,24-dien-3β-ol 4-hydroxylase [Saccharomyces cerevisiae], encoded by ERG25 (YGR060W)
